Pathway figure: Cellular unfolded protein response mechanisms
Paper: Protein Quality Control in Health and Disease. Tatyana Dubnikov, et al. Cold Spring Harb Perspect Biol. 2017 Mar;9(3):a023523. PMC5334259, F2
Possible Homo sapiens genes, matched automatically to the figure's text: HSR, XBP1, ATF6

Caption: Cellular unfolded protein response mechanisms. The accumulation of misfolded proteins activates organelle-specific complex mechanisms that modulate gene expression in an attempt to restore proteostasis. Upon accumulation of misfolded proteins within the cytosol, heat-shock factor 1 (HSF-1) trimerizes, enters the nucleus, and activates the expression of various genes, including the subset of chaperones of the heat-shock protein group. Protein misfolding in the mitochondria activates the mitochondrial unfolded protein response (UPRmt), which activates the expression of genes that encode for mitochondrial chaperones. This expression is promoted by transcription factors such as CHOP. Similarly, at least three signaling cascades can respond to the accrual of unfolded proteins within the ER. The ER unfolded protein response (UPRER) mechanisms are based on the sensing of folding stress membrane proteins (ATF, IRE1, and PERK), the migration of transcription factors into the nucleus (such as ATF6[N] and XBP1), and the induction of chaperone-encoding genes. Lysosomes also signal to activate gene expression in the nucleus of Caenorhabditis elegans. The lysosomal acid lipase LIPL-4 signals to confer the nuclear localization of the lipid chaperone LBP-8, which induces gene expression. This pathway was shown to promote longevity; however, its possible roles in the maintenance of protein quality control are yet to be explored.
